PTS-dependent dihydroxyacetone kinase, ADP-binding subunit dhaL (dhaL, b1199, UniProt P76014)

Organism: Escherichia coli K-12 MG1655
EC: 2.7.1.121
General function: Involved in glycerone kinase activity
Specific function: ADP-binding subunit of the dihydroxyacetone kinase, which is responsible for phosphorylating dihydroxyacetone. DhaL- ADP receives a phosphoryl group from dhaM and transmits it to dihydroxyacetone. DhaL-ADP acts also as a coactivator by binding to the sensor domain of dhaR. DhaL-ATP is inactive

Metabolites:
Adenosine triphosphate; ADP; Dihydroxyacetone; Dihydroxyacetone phosphate; Phosphoenolpyruvic acid; Pyruvic acid

Gene Ontology:
Function: catalytic activity; glycerone kinase activity; kinase activity; transferase activity; transferase activity, transferring phosphorus-containing groups
Process: alcohol metabolic process; alditol metabolic process; glycerol metabolic process; metabolic process; polyol metabolic process; small molecule metabolic process

References:
PMID 15753087, PMID 9278503, PMID 10493123, PMID 11350937, PMID 16738553, PMID 16647083, PMID 8905232